Pathway: protein glycosylation
Organism: Mus musculus (Mouse) (part 6 of 6)

Class: Protein modification

Member: UDP-glucose:glycoprotein glucosyltransferase 1, gene Uggt1, UniProt Q6P5E4, EC 2.4.1.-
  N(4)-(alpha-D-Man-(1->2)-alpha-D-Man-(1->2)-alpha-D-Man-(1->3)-[alpha-D-Man-(1->2)-alpha-D-Man-(1->3)-[alpha-D-Man-(1->2)-alpha-D-Man-(1->6)]-alpha-D-Man-(1->6)]-beta-D-Man-(1->4)-beta-D-GlcNAc-(1->4)-beta-D-GlcNAc)-L-asparaginyl-[protein] (N-glucan mannose isomer 9A1,2,3B1,2,3) + UDP-alpha-D-glucose = N(4)-(alpha-D-Glc-(1->3)-alpha-D-Man-(1->2)-alpha-D-Man-(1->2)-alpha-D-Man-(1->3)-[alpha-D-Man-(1->2)-alpha-D-Man-(1->3)-[alpha-D-Man-(1->2)-alpha-D-Man-(1->6)]-alpha-D-Man-(1->6)]-beta-D-Man-(1->4)-beta-D-GlcNAc-(1->4)-beta-D-GlcNAc)-L-asparaginyl-[protein] + UDP + H(+) [RHEA:61304]
  Cofactors: Ca(2+), Mn(2+)
  Location: Endoplasmic reticulum lumen. Endoplasmic reticulum-Golgi intermediate compartment
  Function: Recognizes glycoproteins with minor folding defects. Reglucosylates single N-glycans near the misfolded part of the protein, thus providing quality control for protein folding in the endoplasmic reticulum. Reglucosylated proteins are recognized by calreticulin for recycling to the endoplasmic reticulum and refolding or degradation (By similarity).
  Evidence for the pathway: by similarity
